Compound: Dopaxanthin quinone
KEGG compound C17753

Properties
Formula: C18H16N2O8
Exact mass: 388.0907
Mol weight: 388.33

Reactions
Portulacaxanthin II + Oxygen + Dopaxanthin <=> Dopaxanthin + H2O + Dopaxanthin quinone (R08826, EC 1.14.18.-)
2 Dopaxanthin + Oxygen <=> 2 Dopaxanthin quinone + 2 H2O (R08828, EC 1.10.3.-)
Dopaxanthin quinone <=> Betanidin (R08829)

Pathways
Betalain biosynthesis (map00965)
Biosynthesis of secondary metabolites (map01110)

Cross-references
PubChem: 96024080
